trihexadecanoylglycerol + H2O = 2,3-dihexadecanoyl-sn-glycerol + hexadecanoate + H(+)
Rhea reaction RHEA:40627

Left side:
- trihexadecanoylglycerol [tripalmitin]: CHEBI:77393; formula C51H98O6, charge 0; SMILES CCCCCCCCCCCCCCCC(=O)OCC(COC(=O)CCCCCCCCCCCCCCC)OC(=O)CCCCCCCCCCCCCCC
- H2O [water]: CHEBI:15377; formula H2O, charge 0; SMILES O
Right side:
- 2,3-dihexadecanoyl-sn-glycerol [2,3-dipalmitoyl-sn-glycerol]: CHEBI:77394; formula C35H68O5, charge 0; SMILES CCCCCCCCCCCCCCCC(=O)OC[C@@H](CO)OC(=O)CCCCCCCCCCCCCCC
- hexadecanoate: CHEBI:7896; formula C16H31O2, charge -1; SMILES CCCCCCCCCCCCCCCC(=O)[O-]
- H(+) [hydron]: CHEBI:15378; formula H, charge 1; SMILES [H+]
Reaction SMILES (left to right): CCCCCCCCCCCCCCCC(=O)OCC(COC(=O)CCCCCCCCCCCCCCC)OC(=O)CCCCCCCCCCCCCCC.[H]O[H]>>CCCCCCCCCCCCCCCC(=O)OC[C@@H](CO)OC(=O)CCCCCCCCCCCCCCC.CCCCCCCCCCCCCCCC(=O)[O-].[H+]
Status: approved, chemically balanced.
Gene Ontology function: GO:0004806 triacylglycerol lipase activity
Specific form of: a triacyl-sn-glycerol + H2O = a 2,3-diacyl-sn-glycerol + a fatty acid + H(+) (RHEA:38499)

Literature: PMID:7078358
